abscisic acid degradation to phaseic acid

Organisms with evidence: Hordeum vulgare, Arabidopsis thaliana
Source: MetaCyc

Reaction steps:
1. 2-cis-abscisate + a reduced [NADPH-hemoprotein reductase] + oxygen => 8'-hydroxyabscisate + an oxidized [NADPH-hemoprotein reductase] + H2O (EC 1.14.14.eo; 1.14.13.93-RXN)
   enzyme: abscisic acid 8'-hydroxylase [Hordeum vulgare], encoded by ABA8'OH-1 (Q285R5)
   enzyme: abscisic acid 8'-hydroxylase [Arabidopsis thaliana], encoded by CYP707A1 (At4g19230); inhibited by tetcyclacis
   enzyme: abscisic acid 8'-hydroxylase [Arabidopsis thaliana], encoded by CYP707A3 (At5g45340); inhibited by uniconazole-P (competitive)
   enzyme: abscisic acid 8'-hydroxylase [Arabidopsis thaliana], encoded by CYP707A2 (At2g29090), CYP707A4 (At3g19270)
2. 8'-hydroxyabscisate => phaseic acid (RXN-8153; spontaneous)
3. phaseic acid + a reduced unknown electron carrier => dihydroxyphaseic acid + an oxidized unknown electron carrier (EC 1.1.1.-; RXN-8154)
   enzyme: phaseic acid dehydrogenase, gene not recorded

Genes (5): ABA8'OH-1, CYP707A1, CYP707A3, CYP707A2, CYP707A4

Identifier: PWY-5271
Synonyms: abscisate degradation I; abscisic acid degradation I; ABA hydroxylation pathway; abscisic acid hydroxylation pathway,8'-hydroxylation pathway
Pathway class: Abscisic Acid Degradation
Linked pathways: 2-cis-abscisate -> abscisic acid biosynthesis
Expected taxonomic range: Magnoliopsida
